EC 1.1.1.172: 2-oxoadipate reductase

Reaction catalysed:
- 2-hydroxyadipate + NAD(+) = 2-oxoadipate + NADH + H(+)
Other names: 2-ketoadipate reductase; alpha-ketoadipate reductase
Class: Oxidoreductases (EC 1.-.-.-) > Acting on the CH-OH group of donors (EC 1.1.-.-) > With NAD(+) or NADP(+) as acceptor (EC 1.1.1.-)
Rhea reactions: 2-hydroxyadipate + NAD(+) = 2-oxoadipate + NADH + H(+) (RHEA:14793)
